Thiosulfate + 5 H2O + 8 Ferricytochrome c <=> 2 Sulfate + 8 Ferrocytochrome c + 10 H+
KEGG reaction R10151

[Equation]
Thiosulfate + 5 H2O + 8 Ferricytochrome c <=> 2 Sulfate + 8 Ferrocytochrome c + 10 H+

[Compounds]
* H2O (C00001, H2O)
* Sulfate (C00059, H2SO4)
* H+ (C00080, H)
* Ferricytochrome c (C00125, C42H44FeN8O8S2R4)
* Ferrocytochrome c (C00126, C42H44FeN8O8S2R4)
* Thiosulfate (C00320, HS2O3)

[Substrate-product pairs]
* Ferricytochrome c / Ferrocytochrome c (RC00016)
* Sulfate / Thiosulfate (RC03151)
* Sulfate / Thiosulfate (RC03152)

[Pathways]
* Sulfur metabolism (map00920)
* Metabolic pathways (map01100)
* Microbial metabolism in diverse environments (map01120)
* Sulfur cycle (map01320)

[Modules]
* Sulfur oxidation, SOX system, thiosulfate => sulfate (M00595)

[Orthologs]
* L-cysteine S-thiosulfotransferase (soxA, K17222)
* L-cysteine S-thiosulfotransferase (soxX, K17223)
* S-sulfosulfanyl-L-cysteine sulfohydrolase (soxB, K17224)
* sulfane dehydrogenase subunit SoxC (soxC, K17225)
* sulfur-oxidizing protein SoxY (soxY, K17226)
* sulfur-oxidizing protein SoxZ (soxZ, K17227)
* S-disulfanyl-L-cysteine oxidoreductase SoxD (soxD, K22622)

[Comment]
* Sox enzyme system
